MNXR104735: Taurine transport (sodium symport) (cytosol to peroxisome)

Reaction: Na(+) (MNXM27) [side 1] + taurine (MNXM282) [side 1] = Na(+) (MNXM27) [side 2] + taurine (MNXM282) [side 2]
Mass and charge balanced. Transport between compartments.
Compounds:
- Na(+) (MNXM27; chebi:29101), Na, charge 1, SMILES [Na+]
- taurine (MNXM282; chebi:507393), C2H7NO3S, charge 0, SMILES [NH3+]CCS(=O)(=O)[O-]

The same reaction in each source database:
- BiGG TAURtcx (Taurine transport (sodium symport) (cytosol to peroxisome)): Sodium [peroxisome] + Taurine C2H7NO3S [peroxisome] = Sodium [cytosol] + Taurine C2H7NO3S [cytosol]
- VMH TAURtcx: Sodium [cytosol] + Taurine [cytosol] => Taurine [peroxisome] + Sodium [peroxisome]
